2-Fluorocyclohexadiene-cis,cis-1,2-diol-1-carboxylate (cpd15186) in ModelSEED biochemistry

formula C7H6FO4, charge -1, mass 173.0; SMILES O=C([O-])[C@@]1(O)C=CC=C[C@@]1(O)F; InChIKey NFSYZVMLOFNIDD-BQBZGAKWSA-M

KEGG C16482

Formed in:
- NADH + O2 + H+ + 2-Fluorobenzoate => NAD + 2-Fluorocyclohexadiene-cis,cis-1,2-diol-1-carboxylate (rxn07889, EC 1.14.12.10)
- Catechol => 2-Fluorocyclohexadiene-cis,cis-1,2-diol-1-carboxylate (rxn07910, EC 1.3.1.-)
- 7 Catechol => 6 H+ + 6 2-Fluorocyclohexadiene-cis,cis-1,2-diol-1-carboxylate (rxn31543)